Organism: Homo sapiens
Source: CORUM
Purification: cosedimentation through density gradient; ion exchange chromatography
Reference: PMID 10523320

Subunits (7):
- LSM2 (LSM2 homolog, U6 small nuclear RNA and mRNA degradation associated): U6 snRNA-associated Sm-like protein LSm2; 1 copies
- LSM3 (LSM3 homolog, U6 small nuclear RNA and mRNA degradation associated): U6 snRNA-associated Sm-like protein LSm3; 1 copies
- LSM4 (LSM4 homolog, U6 small nuclear RNA and mRNA degradation associated): U6 snRNA-associated Sm-like protein LSm4; 1 copies
- LSM5 (LSM5 homolog, U6 small nuclear RNA and mRNA degradation associated): U6 snRNA-associated Sm-like protein LSm5; 1 copies
- LSM6 (LSM6 homolog, U6 small nuclear RNA and mRNA degradation associated): U6 snRNA-associated Sm-like protein LSm6; 1 copies
- LSM7 (LSM7 homolog, U6 small nuclear RNA and mRNA degradation associated): U6 snRNA-associated Sm-like protein LSm7; 1 copies
- LSM8 (LSM8 homolog, U6 small nuclear RNA associated): U6 snRNA-associated Sm-like protein LSm8

Complex: LSm2-8 complex
The LSm2-8 complex which differs in only one subunit from the LSm1-7 complex is involved in RNA splicing. In contrast to the LSM1-7 complex, recombinant LSm2-8 binds to U6 snRNA in vitro.
Functions: RNA binding; nucleus; cytoplasm; RNA splicing
